Organism: Homo sapiens

Regulation collected from pathway and interaction resources:
1. Signalling regulators without a cited paper, each activates [this gene product]: LYN [Wang]

Intercellular roles and location: intracellular, transmembrane, transmembrane predicted

Target: NDUFB4
Identifier: O95168
Protein name: NADH dehydrogenase [ubiquinone] 1 beta subcomplex subunit 4